bisphenol A
Sesamia nonagrioides, Comparative Toxicogenomics Database, MeSH C006780

Bisphenol A results in increased expression of mRNA:
- HSP20.8 (PMID 22847829)
